Pathway figure: Flavonoid biosynthesis pathway from Solanum trilobatum by KEGG analysis showing the different identified enzymes (one color for each Enzyme Code or EC)
Paper: RNA sequencing and de novo assembly of Solanum trilobatum leaf transcriptome to identify putative transcripts for major metabolic pathways. Adil Lateef, et al. Sci Rep. 2018;8:15375. PMC6194071, F6

Caption: Flavonoid biosynthesis pathway from Solanum trilobatum by KEGG analysis showing the different identified enzymes (one color for each Enzyme Code or EC). KEGG pathway map 00941 is adapted here from http://www.kegg.jp/kegg/kegg1.html. The KEGG database has been described previously–.
